Ligand: Gal-B5
Type: peptide

Targets:
GAL1 receptor [GALR1] (agonist; pKi 6.4; human; PMID 19053761)
GAL2 receptor [GALR2] (agonist; pKi 7.3; human; PMID 19053761)